Curated chemical-gene interactions, Comparative Toxicogenomics Database (part 11 of 14)
Organism: Mus musculus

- the compound affects cGMP biosynthetic process, in Thalamus, Ventral Thalamic Nuclei (PMID 17561940)
- diethylamine dinitric oxide adduct affects the reaction [the compound affects cGMP biosynthetic process], in Thalamus, Ventral Thalamic Nuclei (PMID 17561940)
- [Dexamethasone co-treated with INS1 protein co-treated with the compound] results in increased DNA hypomethylation, in 3T3-L1 Cells, Adipocytes (PMID 29094436)
- 5,7-dihydroxy-2-methyl-8-(4-(3-hydroxy-1-methyl)-piperidinyl)-4H-1-benzopyran-4-one inhibits the reaction [[INS1 protein co-treated with the compound co-treated with Dexamethasone] results in increased DNA synthesis involved in mitotic DNA replication], in 3T3-L1 Cells (PMID 24646949)
- [INS1 protein co-treated with the compound co-treated with Dexamethasone] results in increased DNA synthesis involved in mitotic DNA replication, in 3T3-L1 Cells (PMID 24646949)
- [INS protein co-treated with the compound co-treated with Dexamethasone] affects energy derivation by oxidation of organic compounds, in Myocytes, Cardiac, Cells, Cultured (PMID 26670611)
- the compound inhibits the reaction [INS protein results in increased establishment of protein localization to plasma membrane], in 3T3-L1 Cells (PMID 30591588)
- the compound inhibits the reaction [[INS protein results in increased establishment of protein localization to plasma membrane] which affects the localization of SLC2A4 protein], in 3T3-L1 Cells (PMID 30591588)
- 14-deoxy-11,12-didehydroandrographolide inhibits the reaction [[the compound co-treated with Dexamethasone co-treated with INS1 protein] results in increased fat cell differentiation], in 3T3-L1 Cells (PMID 30248417)
- [the compound co-treated with 3,3'-dimethylbisphenol A co-treated with INS1 protein] results in increased fat cell differentiation, in 3T3-L1 Cells (PMID 39842701)
- [the compound co-treated with 4,4'-dichlorodiphenyl sulfone co-treated with INS1 protein] results in increased fat cell differentiation, in 3T3-L1 Cells (PMID 39842701)
- [the compound co-treated with 4-hydroxyphenyl 4-isopropoxyphenylsulfone co-treated with INS1 protein] results in decreased fat cell differentiation, in 3T3-L1 Cells (PMID 39842701)
- [the compound co-treated with bisphenol B co-treated with INS1 protein] results in increased fat cell differentiation, in 3T3-L1 Cells (PMID 39842701)
- [the compound co-treated with Dexamethasone co-treated with INS1 protein] results in increased fat cell differentiation, in 3T3-L1 Cells (PMID 22732655, 23503329, 25559859)
- [the compound co-treated with Dexamethasone co-treated with INS1 protein] results in increased fat cell differentiation, in Embryo, Mammalian, Stem Cells, Cell Line, Tumor (PMID 33395283)
- [the compound co-treated with Dexamethasone co-treated with INS protein co-treated with Indomethacin] results in increased fat cell differentiation, in 3T3-L1 Cells (PMID 30055130)
- [the compound co-treated with Dexamethasone co-treated with INS protein] results in increased fat cell differentiation, in 3T3-L1 Cells (PMID 30665118, 30920877, 36708982)
- [the compound co-treated with Dexamethasone co-treated with Insulin] results in increased fat cell differentiation, in 3T3-L1 Cells (PMID 36065135)
- [the compound co-treated with Dexamethasone] results in increased fat cell differentiation, in Bone Marrow, Cell Line (PMID 18591783)
- [the compound co-treated with INS1 protein co-treated with Dexamethasone] results in increased fat cell differentiation, in 3T3-L1 Cells (PMID 24911977, 34800597)
- [the compound co-treated with INS1 protein] results in increased fat cell differentiation, in 3T3-L1 Cells (PMID 34323617)
- [the compound co-treated with Rosiglitazone co-treated with Dexamethasone co-treated with INS1 protein] results in increased fat cell differentiation, in 3T3-L1 Cells (PMID 36706894)
- [the compound co-treated with Rosiglitazone co-treated with INS1 protein] results in increased fat cell differentiation, in 3T3-L1 Cells (PMID 39842701)
- 2,4,6-tri-tert-butylphenol promotes the reaction [[Dexamethasone co-treated with the compound co-treated with INS protein] results in increased fat cell differentiation], in Skull, Bone Marrow, Stromal Cells, Cell Line (PMID 32473317)
- 2-(4-morpholinyl)-8-phenyl-4H-1-benzopyran-4-one inhibits the reaction [[the compound co-treated with Dexamethasone co-treated with INS1 protein] results in increased fat cell differentiation], in 3T3-L1 Cells (PMID 33945810)
- [2-(4-morpholinyl)-8-phenyl-4H-1-benzopyran-4-one inhibits the reaction [[the compound co-treated with Dexamethasone co-treated with INS1 protein] results in increased fat cell differentiation]] which results in decreased expression of PPARG protein, in 3T3-L1 Cells (PMID 33945810)
- [2-(4-morpholinyl)-8-phenyl-4H-1-benzopyran-4-one inhibits the reaction [[the compound co-treated with Dexamethasone co-treated with INS1 protein] results in increased fat cell differentiation]] which results in decreased phosphorylation of AKT1 protein, in 3T3-L1 Cells (PMID 33945810)
- 2-(4-morpholinyl)-8-phenyl-4H-1-benzopyran-4-one inhibits the reaction [[INS1 protein co-treated with Dexamethasone co-treated with the compound] results in increased fat cell differentiation], in 3T3-L1 Cells (PMID 26972250)
- 2-chloro-5-nitrobenzanilide inhibits the reaction [[the compound co-treated with Dexamethasone co-treated with INS protein] results in increased fat cell differentiation], in 3T3-L1 Cells (PMID 30920877)
- 2-chloro-5-nitrobenzanilide inhibits the reaction [daidzein promotes the reaction [[the compound co-treated with Dexamethasone co-treated with INS protein] results in increased fat cell differentiation]], in 3T3-L1 Cells (PMID 30920877)
- 2-chloro-5-nitrobenzanilide inhibits the reaction [[daidzein promotes the reaction [[the compound co-treated with Dexamethasone co-treated with INS protein] results in increased fat cell differentiation]] which results in increased expression of FABP4 mRNA], in 3T3-L1 Cells (PMID 30920877)
- 2-chloro-5-nitrobenzanilide inhibits the reaction [[daidzein promotes the reaction [[the compound co-treated with Dexamethasone co-treated with INS protein] results in increased fat cell differentiation]] which results in increased expression of PCK1 mRNA], in 3T3-L1 Cells (PMID 30920877)
- 2-chloro-5-nitrobenzanilide inhibits the reaction [[daidzein promotes the reaction [[the compound co-treated with Dexamethasone co-treated with INS protein] results in increased fat cell differentiation]] which results in increased expression of PLAAT3 mRNA], in 3T3-L1 Cells (PMID 30920877)
- 2-chloro-5-nitrobenzanilide inhibits the reaction [Genistein promotes the reaction [[the compound co-treated with Dexamethasone co-treated with INS protein] results in increased fat cell differentiation]], in 3T3-L1 Cells (PMID 30920877)
- 2-chloro-5-nitrobenzanilide inhibits the reaction [[Genistein promotes the reaction [[the compound co-treated with Dexamethasone co-treated with INS protein] results in increased fat cell differentiation]] which results in increased expression of FABP4 mRNA], in 3T3-L1 Cells (PMID 30920877)
- 2-chloro-5-nitrobenzanilide inhibits the reaction [[Genistein promotes the reaction [[the compound co-treated with Dexamethasone co-treated with INS protein] results in increased fat cell differentiation]] which results in increased expression of PCK1 mRNA], in 3T3-L1 Cells (PMID 30920877)
- 2-chloro-5-nitrobenzanilide inhibits the reaction [[Genistein promotes the reaction [[the compound co-treated with Dexamethasone co-treated with INS protein] results in increased fat cell differentiation]] which results in increased expression of PLAAT3 mRNA], in 3T3-L1 Cells (PMID 30920877)
- 2-chloro-5-nitrobenzanilide inhibits the reaction [Rosiglitazone promotes the reaction [[the compound co-treated with Dexamethasone co-treated with INS protein] results in increased fat cell differentiation]], in 3T3-L1 Cells (PMID 30920877)
- 2-chloro-5-nitrobenzanilide inhibits the reaction [[Rosiglitazone promotes the reaction [[the compound co-treated with Dexamethasone co-treated with INS protein] results in increased fat cell differentiation]] which results in increased expression of FABP4 mRNA], in 3T3-L1 Cells (PMID 30920877)
- 2-chloro-5-nitrobenzanilide inhibits the reaction [[Rosiglitazone promotes the reaction [[the compound co-treated with Dexamethasone co-treated with INS protein] results in increased fat cell differentiation]] which results in increased expression of PCK1 mRNA], in 3T3-L1 Cells (PMID 30920877)
- 2-chloro-5-nitrobenzanilide inhibits the reaction [[Rosiglitazone promotes the reaction [[the compound co-treated with Dexamethasone co-treated with INS protein] results in increased fat cell differentiation]] which results in increased expression of PLAAT3 mRNA], in 3T3-L1 Cells (PMID 30920877)
- [2-ethylhexyldiphenylphosphate co-treated with Dexamethasone co-treated with the compound co-treated with INS1 protein] results in increased fat cell differentiation, in 3T3-L1 Cells (PMID 36764644)
- [[2-ethylhexyldiphenylphosphate co-treated with Dexamethasone co-treated with the compound co-treated with INS1 protein] results in increased fat cell differentiation] which results in increased lipid droplet formation, in 3T3-L1 Cells (PMID 36764644)
- 3,5,6-trichloro-2-pyridinol affects the reaction [[Dexamethasone co-treated with the compound co-treated with INS1 protein] results in increased fat cell differentiation], in 3T3-L1 Cells (PMID 32017950)
- 5,7-dihydroxy-2-methyl-8-(4-(3-hydroxy-1-methyl)-piperidinyl)-4H-1-benzopyran-4-one inhibits the reaction [[INS1 protein co-treated with the compound co-treated with Dexamethasone] results in increased fat cell differentiation], in 3T3-L1 Cells (PMID 24646949)
- 5,7-dihydroxy-2-methyl-8-(4-(3-hydroxy-1-methyl)-piperidinyl)-4H-1-benzopyran-4-one inhibits the reaction [[INS1 protein co-treated with the compound co-treated with Dexamethasone] results in increased fat cell differentiation], in Embryo, Mammalian, Cell Line, Tumor (PMID 24646949)
- Allethrins promotes the reaction [[Dexamethasone co-treated with the compound co-treated with INS protein] results in increased fat cell differentiation], in 3T3-L1 Cells (PMID 32473317)
- ammonium 2,3,3,3-tetrafluoro-2-(heptafluoropropoxy)-propanoate promotes the reaction [Rosiglitazone promotes the reaction [[the compound co-treated with INS1 protein co-treated with Dexamethasone] results in increased fat cell differentiation]], in 3T3-L1 Cells (PMID 34800597)
- bisphenol A metabolite promotes the reaction [[the compound co-treated with Dexamethasone co-treated with INS protein] results in increased fat cell differentiation], in 3T3-L1 Cells (PMID 30665118)
- bisphenol A promotes the reaction [[the compound co-treated with Dexamethasone co-treated with INS protein] results in increased fat cell differentiation], in 3T3-L1 Cells (PMID 30665118)
- celastrol inhibits the reaction [[INS1 protein co-treated with Dexamethasone co-treated with the compound] results in increased fat cell differentiation], in 3T3-L1 Cells (PMID 27085773)
- [celastrol inhibits the reaction [[INS1 protein co-treated with Dexamethasone co-treated with the compound] results in increased fat cell differentiation]] which results in increased lipid catabolic process, in 3T3-L1 Cells (PMID 27085773)
- Chloroquine inhibits the reaction [[Methylmercury Compounds promotes the reaction [[the compound co-treated with Dexamethasone co-treated with INS protein] results in increased fat cell differentiation]] which results in increased expression of ADIPOQ protein], in 3T3-L1 Cells (PMID 36708982)
- Chloroquine inhibits the reaction [[Methylmercury Compounds promotes the reaction [[the compound co-treated with Dexamethasone co-treated with INS protein] results in increased fat cell differentiation]] which results in increased expression of FABP4 protein], in 3T3-L1 Cells (PMID 36708982)
- Chloroquine inhibits the reaction [[Methylmercury Compounds promotes the reaction [[the compound co-treated with Dexamethasone co-treated with INS protein] results in increased fat cell differentiation]] which results in increased expression of PPARG protein], in 3T3-L1 Cells (PMID 36708982)
- Chlorpyrifos inhibits the reaction [[Dexamethasone co-treated with the compound co-treated with INS1 protein] results in increased fat cell differentiation], in Embryo, Mammalian, Cell Line, Tumor (PMID 28291828)
- Chlorpyrifos promotes the reaction [[Dexamethasone co-treated with the compound co-treated with INS1 protein] results in increased fat cell differentiation], in 3T3-L1 Cells (PMID 32017950)
- Corticosterone inhibits the reaction [[Dexamethasone co-treated with the compound co-treated with INS protein] results in increased fat cell differentiation], in 3T3-L1 Cells (PMID 32473317)
- daidzein promotes the reaction [[the compound co-treated with Dexamethasone co-treated with INS protein] results in increased fat cell differentiation], in 3T3-L1 Cells (PMID 30920877)
- [daidzein promotes the reaction [[the compound co-treated with Dexamethasone co-treated with INS protein] results in increased fat cell differentiation]] which results in increased expression of FABP4 mRNA, in 3T3-L1 Cells (PMID 30920877)
- [daidzein promotes the reaction [[the compound co-treated with Dexamethasone co-treated with INS protein] results in increased fat cell differentiation]] which results in increased expression of PCK1 mRNA, in 3T3-L1 Cells (PMID 30920877)
- [daidzein promotes the reaction [[the compound co-treated with Dexamethasone co-treated with INS protein] results in increased fat cell differentiation]] which results in increased expression of PLAAT3 mRNA, in 3T3-L1 Cells (PMID 30920877)
- d,d-T80-prallethrin promotes the reaction [[Dexamethasone co-treated with the compound co-treated with INS protein] results in increased fat cell differentiation], in 3T3-L1 Cells (PMID 32473317)
- d,d-T80-prallethrin promotes the reaction [[Dexamethasone co-treated with the compound co-treated with INS protein] results in increased fat cell differentiation], in Skull, Bone Marrow, Stromal Cells, Cell Line (PMID 32473317)
- [Dexamethasone co-treated with the compound co-treated with INS1 protein] results in increased fat cell differentiation, in 3T3-L1 Cells (PMID 12496288, 18586010, 25338179)
- [Dexamethasone co-treated with the compound co-treated with INS1 protein] results in increased fat cell differentiation, in Embryo, Mammalian, Cell Line, Tumor (PMID 28291828)
- [Dexamethasone co-treated with the compound co-treated with INS1 protein] results in increased fat cell differentiation, in Skull, Bone Marrow, Stromal Cells, Cell Line (PMID 34323617)
- [Dexamethasone co-treated with the compound co-treated with INS1 protein] results in increased fat cell differentiation, in Mesenchymal Stem Cells, Cells, Cultured (PMID 28921615)
- [[Dexamethasone co-treated with the compound co-treated with INS1 protein] results in increased fat cell differentiation] which affects the expression of CBS mRNA, in 3T3-L1 Cells (PMID 31154084)
- [[Dexamethasone co-treated with the compound co-treated with INS1 protein] results in increased fat cell differentiation] which affects the expression of CEBPA mRNA, in 3T3-L1 Cells (PMID 31154084)
- [[Dexamethasone co-treated with the compound co-treated with INS1 protein] results in increased fat cell differentiation] which affects the expression of DGAT1 mRNA, in 3T3-L1 Cells (PMID 31154084)
- [[Dexamethasone co-treated with the compound co-treated with INS1 protein] results in increased fat cell differentiation] which affects the expression of FABP4 mRNA, in 3T3-L1 Cells (PMID 31154084)
- [[Dexamethasone co-treated with the compound co-treated with INS1 protein] results in increased fat cell differentiation] which affects the expression of FASN mRNA, in 3T3-L1 Cells (PMID 31154084)
- [[Dexamethasone co-treated with the compound co-treated with INS1 protein] results in increased fat cell differentiation] which affects the expression of IL6 mRNA, in 3T3-L1 Cells (PMID 31154084)
- [[Dexamethasone co-treated with the compound co-treated with INS1 protein] results in increased fat cell differentiation] which affects the expression of LIPE mRNA, in 3T3-L1 Cells (PMID 31154084)
- [[Dexamethasone co-treated with the compound co-treated with INS1 protein] results in increased fat cell differentiation] which affects the expression of PNPLA2 mRNA, in 3T3-L1 Cells (PMID 31154084)
- [[Dexamethasone co-treated with the compound co-treated with INS1 protein] results in increased fat cell differentiation] which affects the expression of PPARG mRNA, in 3T3-L1 Cells (PMID 31154084)
- [[Dexamethasone co-treated with the compound co-treated with INS1 protein] results in increased fat cell differentiation] which affects the expression of SLC2A4 mRNA, in 3T3-L1 Cells (PMID 31154084)
- [[Dexamethasone co-treated with the compound co-treated with INS1 protein] results in increased fat cell differentiation] which results in increased abundance of Hydrogen Sulfide, in 3T3-L1 Cells (PMID 31154084)
- [[Dexamethasone co-treated with the compound co-treated with INS1 protein] results in increased fat cell differentiation] which results in increased expression of ADIPOQ mRNA, in 3T3-L1 Cells (PMID 31154084)
- [[Dexamethasone co-treated with the compound co-treated with INS1 protein] results in increased fat cell differentiation] which results in increased expression of CEBPA mRNA, in 3T3-L1 Cells (PMID 32017950)
- [[Dexamethasone co-treated with the compound co-treated with INS1 protein] results in increased fat cell differentiation] which results in increased expression of CEBPA protein, in 3T3-L1 Cells (PMID 32017950)
- [[Dexamethasone co-treated with the compound co-treated with INS1 protein] results in increased fat cell differentiation] which results in increased expression of CTH mRNA, in 3T3-L1 Cells (PMID 31154084)
- [[Dexamethasone co-treated with the compound co-treated with INS1 protein] results in increased fat cell differentiation] which results in increased expression of FABP4 mRNA, in 3T3-L1 Cells (PMID 32017950)
- [[Dexamethasone co-treated with the compound co-treated with INS1 protein] results in increased fat cell differentiation] which results in increased expression of FABP4 protein, in 3T3-L1 Cells (PMID 12496288, 32017950)
- [[Dexamethasone co-treated with the compound co-treated with INS1 protein] results in increased fat cell differentiation] which results in increased expression of PLIN1 mRNA, in 3T3-L1 Cells (PMID 31154084)
- [[Dexamethasone co-treated with the compound co-treated with INS1 protein] results in increased fat cell differentiation] which results in increased expression of PPARG mRNA, in 3T3-L1 Cells (PMID 32017950)
- [[Dexamethasone co-treated with the compound co-treated with INS1 protein] results in increased fat cell differentiation] which results in increased expression of PPARG protein, in 3T3-L1 Cells (PMID 32017950)
- [[Dexamethasone co-treated with the compound co-treated with INS1 protein] results in increased fat cell differentiation] which results in increased lipid biosynthetic process, in 3T3-L1 Cells (PMID 31154084)
- [[Dexamethasone co-treated with the compound co-treated with INS1 protein] results in increased fat cell differentiation] which results in increased phosphorylation of AKT1 protein, in 3T3-L1 Cells (PMID 32017950)
- [Dexamethasone co-treated with the compound co-treated with INS protein] results in increased fat cell differentiation, in 3T3-L1 Cells (PMID 28849599, 32473317, 32522588)
- [Dexamethasone co-treated with the compound co-treated with INS protein] results in increased fat cell differentiation, in Skull, Bone Marrow, Stromal Cells, Cell Line (PMID 32473317)
- [Dexamethasone co-treated with INS1 protein co-treated with the compound] results in increased fat cell differentiation, in 3T3-L1 Cells (PMID 29704545)
- [Dexamethasone co-treated with INS1 protein co-treated with the compound] results in increased fat cell differentiation, in 3T3-L1 Cells, Fibroblasts (PMID 29094436)
- Dexamethasone inhibits the reaction [[Dexamethasone co-treated with the compound co-treated with INS protein] results in increased fat cell differentiation], in 3T3-L1 Cells (PMID 32473317)
- enilconazole inhibits the reaction [[Dexamethasone co-treated with the compound co-treated with INS protein] results in increased fat cell differentiation], in Skull, Bone Marrow, Stromal Cells, Cell Line (PMID 32473317)
- fatostatin inhibits the reaction [[[Dexamethasone co-treated with the compound co-treated with INS1 protein] results in increased fat cell differentiation] which results in increased expression of FABP4 protein], in 3T3-L1 Cells (PMID 12496288)
- Fenthion promotes the reaction [[Dexamethasone co-treated with the compound co-treated with INS protein] results in increased fat cell differentiation], in 3T3-L1 Cells (PMID 32473317)
- Fenthion promotes the reaction [[Dexamethasone co-treated with the compound co-treated with INS protein] results in increased fat cell differentiation], in Skull, Bone Marrow, Stromal Cells, Cell Line (PMID 32473317)
- fluazinam inhibits the reaction [[Dexamethasone co-treated with the compound co-treated with INS protein] results in increased fat cell differentiation], in 3T3-L1 Cells (PMID 32473317)
- flusilazole inhibits the reaction [[Dexamethasone co-treated with the compound co-treated with INS protein] results in increased fat cell differentiation], in Skull, Bone Marrow, Stromal Cells, Cell Line (PMID 32473317)
- Genistein promotes the reaction [[the compound co-treated with Dexamethasone co-treated with INS protein] results in increased fat cell differentiation], in 3T3-L1 Cells (PMID 30920877)
- [Genistein promotes the reaction [[the compound co-treated with Dexamethasone co-treated with INS protein] results in increased fat cell differentiation]] which results in increased expression of FABP4 mRNA, in 3T3-L1 Cells (PMID 30920877)
- [Genistein promotes the reaction [[the compound co-treated with Dexamethasone co-treated with INS protein] results in increased fat cell differentiation]] which results in increased expression of PCK1 mRNA, in 3T3-L1 Cells (PMID 30920877)
- [Genistein promotes the reaction [[the compound co-treated with Dexamethasone co-treated with INS protein] results in increased fat cell differentiation]] which results in increased expression of PLAAT3 mRNA, in 3T3-L1 Cells (PMID 30920877)
- GYY 4137 affects the reaction [[[Dexamethasone co-treated with the compound co-treated with INS1 protein] results in increased fat cell differentiation] which affects the expression of FABP4 mRNA], in 3T3-L1 Cells (PMID 31154084)
- GYY 4137 affects the reaction [[[Dexamethasone co-treated with the compound co-treated with INS1 protein] results in increased fat cell differentiation] which affects the expression of FASN mRNA], in 3T3-L1 Cells (PMID 31154084)
- GYY 4137 affects the reaction [[[Dexamethasone co-treated with the compound co-treated with INS1 protein] results in increased fat cell differentiation] which affects the expression of PPARG mRNA], in 3T3-L1 Cells (PMID 31154084)
- GYY 4137 affects the reaction [[[Dexamethasone co-treated with the compound co-treated with INS1 protein] results in increased fat cell differentiation] which affects the expression of SLC2A4 mRNA], in 3T3-L1 Cells (PMID 31154084)
- GYY 4137 promotes the reaction [[[Dexamethasone co-treated with the compound co-treated with INS1 protein] results in increased fat cell differentiation] which results in increased expression of ADIPOQ mRNA], in 3T3-L1 Cells (PMID 31154084)
- hispidulin inhibits the reaction [[the compound co-treated with Dexamethasone co-treated with INS protein co-treated with Indomethacin] results in increased fat cell differentiation], in 3T3-L1 Cells (PMID 30055130)
- [INS1 protein co-treated with the compound co-treated with Dexamethasone] results in increased fat cell differentiation, in 3T3-L1 Cells (PMID 24646949, 33026256, 33203037)
- [INS1 protein co-treated with the compound co-treated with Dexamethasone] results in increased fat cell differentiation, in Embryo, Mammalian, Cell Line, Tumor (PMID 24646949)
- [INS1 protein co-treated with Dexamethasone co-treated with the compound co-treated with Troglitazone] results in increased fat cell differentiation, in Fibroblasts, Cell Line, Tumor (PMID 26117538)
- [INS1 protein co-treated with Dexamethasone co-treated with the compound] results in increased fat cell differentiation, in 3T3 Cells (PMID 24576443)
- [INS1 protein co-treated with Dexamethasone co-treated with the compound] results in increased fat cell differentiation, in Fibroblasts, Cells, Cultured (PMID 24576443)
- [INS1 protein co-treated with Dexamethasone co-treated with the compound] results in increased fat cell differentiation, in 3T3-L1 Cells (PMID 2523799, 26996129, 27085773)
- INS1 protein inhibits the reaction [Vitamin K 3 inhibits the reaction [[the compound co-treated with Dexamethasone co-treated with INS1 protein] results in increased fat cell differentiation]], in 3T3-L1 Cells (PMID 33945810)
- INS1 protein inhibits the reaction [[Vitamin K 3 inhibits the reaction [[the compound co-treated with Dexamethasone co-treated with INS1 protein] results in increased fat cell differentiation]] which results in decreased expression of PPARG protein], in 3T3-L1 Cells (PMID 33945810)
- INS1 protein inhibits the reaction [[Vitamin K 3 inhibits the reaction [[the compound co-treated with Dexamethasone co-treated with INS1 protein] results in increased fat cell differentiation]] which results in increased secretion of Glycerol], in 3T3-L1 Cells, Extracellular Fluid (PMID 33945810)
- JMJD6 mutant form inhibits the reaction [[INS1 protein co-treated with Dexamethasone co-treated with the compound co-treated with Troglitazone] results in increased fat cell differentiation], in Fibroblasts, Cell Line, Tumor (PMID 26117538)
- (+)-JQ1 compound inhibits the reaction [[INS1 protein co-treated with Dexamethasone co-treated with the compound co-treated with Troglitazone] results in increased fat cell differentiation], in Fibroblasts, Cell Line, Tumor (PMID 26117538)
- lanthanide nitrate affects the reaction [[the compound co-treated with Dexamethasone co-treated with Insulin] results in increased fat cell differentiation], in 3T3-L1 Cells (PMID 36065135)
- [lanthanide nitrate affects the reaction [[the compound co-treated with Dexamethasone co-treated with Insulin] results in increased fat cell differentiation]] which affects the expression of CDK2 protein, in 3T3-L1 Cells (PMID 36065135)
- [lanthanide nitrate affects the reaction [[the compound co-treated with Dexamethasone co-treated with Insulin] results in increased fat cell differentiation]] which affects the localization of CCND1 protein, in 3T3-L1 Cells (PMID 36065135)
- [lanthanide nitrate affects the reaction [[the compound co-treated with Dexamethasone co-treated with Insulin] results in increased fat cell differentiation]] which results in decreased G0 to G1 transition, in 3T3-L1 Cells (PMID 36065135)
- [lanthanide nitrate affects the reaction [[the compound co-treated with Dexamethasone co-treated with Insulin] results in increased fat cell differentiation]] which results in increased G2/M transition of mitotic cell cycle, in 3T3-L1 Cells (PMID 36065135)
- [lanthanide nitrate affects the reaction [[the compound co-treated with Dexamethasone co-treated with Insulin] results in increased fat cell differentiation]] which results in increased mitotic S phase, in 3T3-L1 Cells (PMID 36065135)
- LG 100268 promotes the reaction [[Dexamethasone co-treated with the compound co-treated with INS protein] results in increased fat cell differentiation], in Skull, Bone Marrow, Stromal Cells, Cell Line (PMID 32473317)
- Methylmercury Compounds promotes the reaction [[the compound co-treated with Dexamethasone co-treated with INS protein] results in increased fat cell differentiation], in 3T3-L1 Cells (PMID 36708982)
- [Methylmercury Compounds promotes the reaction [[the compound co-treated with Dexamethasone co-treated with INS protein] results in increased fat cell differentiation]] which affects the expression of SCD2 mRNA, in 3T3-L1 Cells (PMID 36708982)
- [Methylmercury Compounds promotes the reaction [[the compound co-treated with Dexamethasone co-treated with INS protein] results in increased fat cell differentiation]] which results in increased expression of ADIPOQ mRNA, in 3T3-L1 Cells (PMID 36708982)
- [Methylmercury Compounds promotes the reaction [[the compound co-treated with Dexamethasone co-treated with INS protein] results in increased fat cell differentiation]] which results in increased expression of ADIPOQ protein, in 3T3-L1 Cells (PMID 36708982)

Compound: 1-Methyl-3-isobutylxanthine (MeSH D015056)
